Regulon: LysR regulon
Organism: Klebsiella pneumoniae subsp. pneumoniae MGH 78578
Source: RegPrecise 3
Regulator type: Transcription factor
Size: 2 genes in 2 operons
Method: comparative genomics reconstruction; positions are relative to the first gene's start codon
Biological process: Lysine biosynthesis
Effector: LL-2,6-Diaminopimelate
Regulator family: LysR
Regulator locus tag: KPN_03253
Regulog: LysR - Enterobacteriales

Regulated operons:
Operon lysA
  Site: CATATCATTTTTGCATAG at -109 (score 5)
  lysA (KPN_03252): Diaminopimelate decarboxylase (EC 4.1.1.20)
Operon lysR
  Site: CTATGCAAAAATGATATG at -45 (score 5)
  lysR (KPN_03253): Transcriptional activator protein LysR
